A biotransformation pathway from the EAWAG-BBD package
As the highest oxidation state of nitrogen and one of the reactive, or "fixed", forms of nitrogen, nitrate can serve both as a source of nitrogen for growth and an electron sink. Under anaerobic conditions, nitrate metabolism occurs in several, competing, microbial processes. Dissimilatory nitrate reduction to ammonia (DNRA) and assimilatory nitrate reduction to ammonia retain the nitrogen in a fixed form, ammonia, keeping it available for further biological processes ([http://www.ncbi.nlm.nih.gov/pubmed/9409151|Zumft, 1997]). In contrast, denitrification ([http://www.ncbi.nlm.nih.gov/pubmed/9409151|Zumft, 1997]) ultimately transforms nitrate to dinitrogen (N2), a gas that removes the nitrogen from the habitat, unless/until nitrogen fixation once again fixes the nitrogen. In the presence of nitrite, the anaerobic ammonium oxidation (anammox) process also produces N2, by effectively combining nitrite with ammonia ([http://www.ncbi.nlm.nih.gov/pubmed/18340342|Keunen, 2008]). DNRA, denitrification, and anammox processes result in energy conservation and provide an electron sink. DNRA also functions to remove excess fixed nitrogen from an organism. Assimilatory nitrate reduction provides ammonia for biosynthesis of nitrogen-containing compounds ([http://www.ncbi.nlm.nih.gov/pubmed/9409151|Zumft, 1997]; [http://www.ncbi.nlm.nih.gov/pubmed/21219945|Kraft et al., 2011]). Nitrate reduction by microorganisms is a major biogeochemical process. The flux through denitrification in the ocean is estimated to be 450 Tg N y-1 (Codispoti, LA, Brandes JA, Christensen, JP, Devol, AH, Naqvi, SWA, Paerl, HW and Yoshinari T, Scientia Marina, 65:Suppl.2, 85-105). In addition, the anammox pathway accounts for roughly 50% of fixed nitrogen turnover in marine environments ([http://www.ncbi.nlm.nih.gov/pubmed/16163345|Arrigo et al., 2005]). Nitrate concentrations are also an important issue in agricultural fertilizer use and wastewater treatment. Although plants can use nitrate as a nitrogen source, excess nitrate in bodies of water and in drinking water supplies can cause algal blooms and lead to public health problems, respectively ([http://www.ncbi.nlm.nih.gov/pubmed/21219945|Kraft et al., 2011]). The first step of the nitrate degradation pathway is the two electron reduction of nitrate to nitrite, which is accomplished by three classes of nitrate reductases in bacteria and archaea. Assimilatory nitrate reductases (NAS) are usually cytoplasmic and enable microbes to use environmental nitrate as a nitrogen source. Periplasmic nitrate reductases (NAP) perform redox balancing, scavenge nitrate in nitrate-limited environments, and serve in aerobic or anaerobic denitrification. Found in the membrane, respiratory nitrate reductases (NAR) enable the use of nitrate as a terminal electron sink in DNRA and in anaerobic denitrification ([http://www.ncbi.nlm.nih.gov/pubmed/16412515|Gonz�lez et al., 2006]). Subsequently, nitrite can be reduced directly to ammonia, the most negative oxidation state of nitrogen. This reaction is catalyzed by cytochrome c nitrite reductase (NrfA) or octoheme cytochrome c nitrite reductase in DNRA and by NAD(P)H-dependent nitrite reductase (NirB) in nitrite assimilation ([http://www.ncbi.nlm.nih.gov/pubmed/21219945|Kraft et al., 2011]). In denitrification, nitrite is reduced to nitric oxide in a reaction catalyzed by copper nitrite reductase (NirK). The resulting nitric oxide is then reduced to nitrous oxide by nitric oxide reductase. Next, nitrous oxide is reduced to N2 by nitrous oxide reductase. Note that the release to the environment of nitrous oxide, a potent greenhouse gas and ozone layer depleter, can occur before the final reduction step to N2 ([http://www.ncbi.nlm.nih.gov/pubmed/9409151|Zumft, 1997]). In anammox, nitrite is also reduced to nitric oxide, but the reaction is catalyzed by cytochrome cd1 nitrite reductase (NirS). Then, the relatively oxidized nitric oxide is combined with ammonia, which is comparatively reduced, to produce hydrazine in a reaction catalyzed by hydrazine synthase. Hydrazine dehydrogenase next removes electrons and the protons from hydrazine to make N2 ([http://www.ncbi.nlm.nih.gov/pubmed/21964329|Kartal et al., 2011]). Found in the bacterial group Planctomycetes, annamox chemistry occurs in a specialized organelle, the anammoxosome, which has a ladderane lipid membrane, probably structured to protect the cell from the highly reactive pathway intermediates ([http://www.ncbi.nlm.nih.gov/pubmed/18043610|Francis et al., 2007]). Finally, N2 from denitrification or anammox can be reduced to ammonia by nitrogenase in the energy intensive process of nitrogen fixation, catalyzed by nitrogenase ([http://www.ncbi.nlm.nih.gov/pubmed/164247|Zumft, 1975]).

Pathway: Nitrate (anaerobic) (enviPath, EAWAG-BBD).